NOX4 blockade suppresses titanium nanoparticle-induced bone destruction via activation of the Nrf2 signaling pathway
NOX4 blockade suppresses titanium nanoparticle-induced bone destruction via activation of the Nrf2 signaling pathway. Wei Wang, et al. J Nanobiotechnology. 2022;20:241. PMC9125939, F8

Schematic illustration of the relative mechanism of the inhibitory effect of NOX4 blockade on osteoclastogenesis

Candidate Homo sapiens genes, from OCR of the figure and alias matching: NOX4, NFATC1, 100187907
